# AMY1A
Organism: Homo sapiens
Identifier: P0DUB6
Protein name: Alpha-amylase 1A

Regulation collected from pathway and interaction resources:
GATA1 (Erythroid transcription factor) induces transcription of AMY1A [ExTRI, NTNU.Curated; PMID 12620400]
Binding partners, no direction known: MUC7 [HPRD, Lit-BM-17, SPIKE; PMID 16203048, 17145710]

Intercellular roles and location: ecm, extracellular, secreted